Tmbim6: innate immunity interactions
Curated in InnateDB. Organism: Mus musculus.

- Complex of 291 interactors (physical association; G3bp1 rna, Mug1 rna, Sepsecs rna, Kif24 rna, Rtn3 rna, Tmem210 rna, Bpifb5 rna, Bcas1 rna, Mamld1 rna, 4933411K16Rik rna, Mfge8 rna, Tead3 rna, Cope rna, P4htm rna, Dnttip1 rna, Rab11fip2 rna, Dnajc10 rna, Src rna, Fbxo28 rna, Fstl4 rna, Mrpl15 rna, Zc3h10 rna, Mob3b rna, Mt4 rna, Bdkrb1 rna, Hmox1 rna, 6030452D12Rik rna, Ubr3 rna, Ikbke rna, Ctnna1 rna, Dcaf7 rna, Kndc1 rna, Camk1g rna, Dcaf5 rna, Hira rna, Ranbp2 rna, Kpnb1 rna, Mink1 rna, BC025446 rna, 1700019G17Rik rna, Ddx17 rna, Taar9 rna, Pgf rna, Mapk8ip2 rna, Rps2 rna, Slc25a4 rna, Chid1 rna, Slc25a1 rna, Pycrl rna, Tmprss3 rna, Gm6460 rna, Draxin rna, Tnxb rna, Fus rna, Rangap1 rna, Stk17b rna, Gtpbp6 rna, Fgfr4 rna, Miox rna, 2310061C15Rik rna, Tnrc6c rna, Nlrc5 rna, Epn1 rna, Dlst rna, Neu1 rna, Asb13 rna, Rere rna, Luc7l2 rna, Srsf1 rna, Ccnc rna, Ebf4 rna, Chd4 rna, Mknk2 rna, Hadh rna, Scarf2 rna, 2310036O22Rik rna, Acsf2 rna, Cxcr4 rna, Ddi2 rna, Mtch2 rna, Zfp692 rna, Ifngr2 rna, March6 rna, Rundc3a rna, Snhg3 rna, Kpna2 rna, Sox15 rna, BC005537 rna, Hdac10 rna, Pcsk7 rna, Npm3 rna, Pfkl rna, Gabarap rna, Serpina10 rna, Ddx51 rna, Sdk2 rna, Csnk1g2 rna, Pi4ka rna, Rnf115 rna, Sumo3 rna, Gnpat rna, Masp2 rna, Tbrg4 rna, Vamp2 rna, Sdf2l1 rna, Alg9 rna, Cth rna, Parvg rna, Tssk5 rna, Sh3rf1 rna, Zranb2 rna, Sec24c rna, Recql5 rna, Psmd6 rna, Parl rna, Rsl24d1 rna, Rnf5 rna, Mdn1 rna, Rab4b rna, Rexo1 rna, Thumpd3 rna, Atp13a2 rna, Pou2af1 rna, Timm23 rna, Chd3 rna, Tmbim6 rna, Ifrd2 rna, Srsf5 rna, Gnas rna, Smg5 rna, Hnrnpab rna, Mal rna, Pex19 rna, Srpr rna, Rnf4 rna, Olfr1163 rna, Traf2 rna, Bap1 rna, Aspa rna, Shisa5 rna, Acaca rna, Ddx50 rna, Olfr684 rna, Rbx1 rna, Coq6 rna, Dtnb rna, Eif4g1 rna, Morc2a rna, Opn5 rna, Anapc2 rna, Lrrc33 rna, Rabggtb rna, Pdia6 rna, Tcf3 rna, Glt8d1 rna, Wdr61 rna, Inhbb rna, Adnp2 rna, Ilf3 rna, Ubp1 rna, Ranbp3 rna, R3hdm1 rna, Mcm7 rna, Xrn2 rna, Hiat1 rna, Mcm4 rna, Pa2g4 rna, P2rx4 rna, Dand5 rna, Slc29a1 rna, Elovl1 rna, Ccna2 rna, Rbm38 rna, Dtymk rna, Appbp2 rna, ORF61 rna, Mef2d rna, Mkrn1 rna, Tkt rna, Ddx49 rna, Dgkz rna, Amy1 rna, Nat10 rna, Ankzf1 rna, Cabin1 rna, Ptp4a2 rna, Lactb2 rna, Pml rna, Imp3 rna, Polr2d rna, Bst2 rna, Emd rna, 2010204K13Rik rna, D4Wsu53e rna, Lrrc71 rna, Rcl1 rna, Arhgap23 rna, Ahcy rna, Bhlhe40 rna, Cyb5r1 rna, Bag3 rna, Ivns1abp rna, Lphn1 rna, Ak2 rna, Spcs3 rna, Tug1 rna, Nedd8 rna, B4galt1 rna, Pitpnm2 rna, 2410001C21Rik rna, Actc1 rna, Rasal1 rna, Rnf123 rna, TDPOZ1 rna, 1300001I01Rik rna, Xrcc6bp1 rna, Rer1 rna, Cyb5b rna, Pcnp rna, Stmn1 rna, Nup62 rna, Gna11 rna, Ncapd2 rna, Dpp7 rna, Vipas39 rna, Arfgap1 rna, Cd72 rna, Mll2 rna, Klhdc2 rna, Mll3 rna, Rmnd1 rna, 2810008D09Rik rna, Wdr77 rna, Slc35c2 rna, Tlk2 rna, Pdcd6 rna, Irf3 rna, Rgl2 rna, Rrnad1 rna, Clk1 rna, BC005624 rna, Zcchc17 rna, Fermt3 rna, Dync1li1 rna, Ing4 rna, Ace rna, Mettl22 rna, Tef rna, Dnaja3 rna, Pafah1b3 rna, Pdcd11 rna, Atp2a1 rna, Sall1 rna, Ctsa rna, Atg4d rna, Rbm6 rna, Slc25a12 rna, Psmb7 rna, Dctn2 rna, Ino80 rna, Chtop rna, Fbxl3 rna, Bmi1 rna, Csnk1d rna, Arl1 rna, Clcn4-2 rna, Tuba3a rna, Oxct1 rna, Trim25 rna, Tbc1d23 rna, Pnp rna, Mbtd1 rna, Trim11 rna, Akt3 rna, Kif1c rna, Prpsap1 rna, Smap2 rna, Larp1 rna, Olfr456 rna, Supt4h1 rna, Spata2 rna, Uhrf1bp1l rna, Sae1 rna). rna immunoprecipitation, B cell, spleen, PMID 23553835